1-deoxy-D-xylulose 5-phosphate biosynthesis in Salmonella agona (strain SL483)

Class: Metabolic intermediate biosynthesis

Sub-pathway: 1-deoxy-D-xylulose 5-phosphate from D-glyceraldehyde 3-phosphate and pyruvate
Step 1 of 1: 1-deoxy-D-xylulose-5-phosphate synthase, gene dxs (SeAg_B0461), UniProt B5EXG3, EC 2.2.1.7
  D-glyceraldehyde 3-phosphate + pyruvate + H(+) = 1-deoxy-D-xylulose 5-phosphate + CO2 [RHEA:12605]
  Cofactors: Mg(2+), thiamine diphosphate
  Evidence for the pathway: by sequence model
